Increase, Reactive oxygen species leads to Decrease, Mitochondrial membrane potential
Key event relationship 2550, AOP-Wiki
Upstream event: Increase, Reactive oxygen species
Downstream event: Decrease, Mitochondrial membrane potential

Part of:
- Excessive reactive oxygen species production leading to mortality (2) (AOP 328)
- Deposition of ionising energy leading to population decline via mitochondrial dysfunction (AOP 387)